Organism: Homo sapiens

Complexes listed under this subunit:
1. [this subunit] x2 [PDB; PDB:5im0]
2. AUF1(p45)-ZFP36 complex: ZFP36, [this subunit] [CORUM; PMID 22203679]
3. PIN1-AUF1 complex: PIN1, [this subunit] [CORUM, Compleat; PMID 16273101]
4. [this subunit](p45)-ZFP36L1 complex: ZFP36L1, [this subunit] [CORUM; PMID 22203679]
5. [this subunit](p45)-ZFP36L2 complex: ZFP36L2, [this subunit] [CORUM; PMID 22203679]

Subunit: HNRNPD